Mechanisms of palmitoylation and cardiovascular diseases
Protein palmitoylation: A potential therapeutic target in cardiovascular diseases. Sijia Zhao, et al. Acta Pharm Sin B. 2025 Oct;15(10). PMC12541607, F1

The mechanisms of palmitoylation and cardiovascular diseases. Palmitoylation can be divided into three types. It can induce heart failure, myocardial ischemia reperfusion, arrhythmia, myocardiopathy, cardiac arrest, blood pressure change, angiogenesis, atherosclerosis, and other cardiovascular diseases through changes in substrate localization, vesicle formation, protein secretion, gene transcription, signal pathway activity, protein stability, protein interaction and other changes of related enzymes
